STX8: innate immunity interactions
Curated in InnateDB. Organism: Homo sapiens.

- STX8 interacts with CFTR (physical association). coimmunoprecipitation, epithelial cell, colonic adenocarcinoma cell line, PMID 15039462